Automatic matches of the figure's words to Homo sapiens gene names (unchecked): ERCC2, GTF2H5, GFAP, ELAVL2, ACKR1, PNMT, REN, KCTD11, AKR1B1, FDXR, ROCK1, ROCK2, CXCR1

Caption: Study pipeline. This study contained two parts: the biomarker analysis and the drug–target analysis. The biomarker analysis came from downloading and integrating biomarkers–diseases interaction information to construct the human disease–biomarker interactions network (HDBIN). Then the greedy search was implemented to find the glaucoma-related hub diseases-biomarkers interaction network (GHDBIN). Several close diseases were found on the GHDBIN, and we used genome-wide association studies (GWAS) data from GWAS Catalog, text data from PubMed and epidemiology data from UK Biobank to verify the result. Based on the GHDBIN, we extracted the glaucoma hub biomarker network (GHBN). Further, the application information collected from PubMed and protein–protein interaction (PPI) information from STRING were added to the hub biomarker network. Gene expression data from GEO was used to verify the diagnosis value of hub biomarkers. Further, biological functional analysis was conducted to find key pathways for glaucoma hub biomarkers. The drug–target analysis started with constructing the human disease–target–drug interactions network (HDTDIN), and the glaucoma hub targets network (GHTN) was selected by the greedy form HDTDIN. PPI information was also annotated to GHTN and critical pathways for glaucoma drug targets were identified (cGMP-PKG signalling pathway, KEGG Permission ID: 231472). TTD, Therapeutic Target Database
Paper: Network-based hub biomarker discovery for glaucoma. Min Li, et al. BMJ Open Ophthalmol. 2024;9(1). PMC11580298, F1
Pathway figure: Network-based hub biomarker discovery for glaucoma
